Transcription factor: HMGB2 (high mobility group box 2)
Organism: Homo sapiens
Source: CollecTRI
Content: signed transcription factor to target gene interactions collected from curated and text-mined resources

Activated targets (1):
- GFI1B (growth factor independent 1B transcriptional repressor): ExTRI, SIGNOR, TRRUST; PMID 19965638

Targets with no sign in the literature, counted as activated by default (9):
- BAX (BCL2 associated X, apoptosis regulator): ExTRI; PMID 11748232
- CDKN1A (cyclin dependent kinase inhibitor 1A): ExTRI; PMID 11748232
- ERCC3 (ERCC excision repair 3, TFIIH core complex helicase subunit): ExTRI; PMID 8007973
- HFM1 (helicase for meiosis 1): ExTRI; PMID 8007973
- HMGB2 (high mobility group box 2): ExTRI; PMID 7873532
- MDM2 (MDM2 proto-oncogene): ExTRI; PMID 11748232
- TNF (tumor necrosis factor): CytReg, ExTRI, TRRUST; PMID 18218727
- TNNC1 (troponin C1, slow skeletal and cardiac type): ExTRI, NTNU curated; PMID 9099875
- TP73 (tumor protein p73): ExTRI; PMID 11748232
